NUP155: innate immunity interactions
Curated in InnateDB. Organism: Homo sapiens.

- ADRB2 interacts with NUP155 (physical association). coimmunoprecipitation, epithelial cell, embryonic kidney cell line, PMID 23798571; affinity chromatography technology, PMID 23798571